MNXR188175: GTP diphosphohydrolase

Reaction: GMP + 2 H(+) + 2 phosphate = GTP + 2 H2O
Mass and charge balanced.
Compounds:
- GMP (MNXM1101285; chebi:58115), C10H12N5O8P, charge -2, SMILES NC1=NC2=C(N=CN2[C@@H]2O[C@H](COP(=O)([O-])[O-])[C@@H](O)[C@H]2O)C(=O)N1
- H(+) (MNXM1; mnx:PROTON), H, charge 1, SMILES [H+]
- phosphate (MNXM9; chebi:43474), HO4P, charge -2, SMILES [H]OP(=O)([O-])[O-]
- GTP (MNXM1103553; chebi:37565), C10H12N5O14P3, charge -4, SMILES NC1=NC2=C(N=CN2[C@@H]2O[C@H](COP(=O)([O-])OP(=O)([O-])OP(=O)([O-])[O-])[C@@H](O)[C@H]2O)C(=O)N1
- H2O (WATER; mnx:WATER), H2O, charge 0, SMILES [H]O[H]
EC numbers: 3.6.1.5 (apyrase)

The same reaction in each source database:
- BiGG GTPH1 (GTP diphosphohydrolase): GMP C10H12N5O8P + 2 H+ + 2 Phosphate = GTP C10H12N5O14P3 + 2 H2O H2O
- MetaCyc RXN-14201: GTP + 2 H2O => GMP + 2 phosphate + 2 H+
- Rhea 64904: GTP + 2 H2O = GMP + 2 phosphate + 2 H(+)
- ModelSEED rxn10791 (GTP diphosphohydrolase; GTPH1): 2 H2O + GTP = 2 Phosphate + 3 H+ + GMP
